MIR378C (Homo sapiens): relations recorded in Comparative Toxicogenomics Database

MIR378C is affected by microcystin-LR [PMID 29518473]; paracetamol [PMID 28545106]; sodium arsenite [PMID 34032870].